MNXR179128: riboflavin synthase

Reaction: 1-deoxy-L-glycero-tetrulose 4-phosphate (MNXM1102295) + 4-(1-D-Ribitylamino)-5-aminouracil (MNXM737104) = 6,7-dimethyl-8-(1-D-ribityl)lumazine (MNXM1364402) + phosphate (MNXM9) + 2 H2O (WATER)
Not balanced or not checked.
Compounds:
- 1-deoxy-L-glycero-tetrulose 4-phosphate (MNXM1102295; metacycM:DIHYDROXY-BUTANONE-P), C4H7O6P, charge -2, SMILES CC(=O)[C@H](O)COP(=O)([O-])[O-]
- 4-(1-D-Ribitylamino)-5-aminouracil (MNXM737104; seedM:cpd29668)
- 6,7-dimethyl-8-(1-D-ribityl)lumazine (MNXM1364402; chebi:58201), C13H17N4O6, charge -1, SMILES CC1=C(C)N(C[C@H](O)[C@H](O)[C@H](O)CO)C2=NC(=O)[N-]C(=O)C2=N1
- phosphate (MNXM9; chebi:43474), HO4P, charge -2, SMILES [H]OP(=O)([O-])[O-]
- H2O (WATER; mnx:WATER), H2O, charge 0, SMILES [H]O[H]
EC numbers: 2.5.1.9 (riboflavin synthase)

The same reaction in each source database:
- ModelSEED rxn30056 (riboflavin synthase; 6,7-Dimethyl-8-(1-D-ribityl)lumazine:6,7-dimethyl-8-(1-D-ribityl) lumazine 2,3-butanediyltransferase; RBFSa): 3-4-dihydroxy-2-butanone4-phosphate + 4-(1-D-Ribitylamino)-5-aminouracil = 2 H2O + Phosphate + H+ + 6-7-Dimethyl-8--1-D-ribityllumazine
- ModelSEED rxn35474 (6,7-Dimethyl-8-(1-D-ribityl)lumazine:6,7-dimethyl-8-(1-D-ribityl) lumazine 2,3-butanediyltransferase; R_DLDLBT; riboflavin synthase): 3-4-dihydroxy-2-butanone4-phosphate + 4-(1-D-Ribitylamino)-5-aminouracil = 2 H2O + Phosphate + H+ + 6-7-Dimethyl-8--1-D-ribityllumazine
